MNXR151069: (2R,3S,4S)-leucoanthocyanidin:NADP+ 4-oxidoreductase

Reaction: H(+) (MNXM1) + (2R,3R)-Dihydroflavonol (MNXM730550) + NADPH (MNXM738702) = NADP(+) (MNXM5) + (2R,3S,4S)-Leucoanthocyanidin (MNXM738693)
Mass and charge balanced.
Compounds:
- H(+) (MNXM1; mnx:PROTON), H, charge 1, SMILES [H+]
- (2R,3R)-Dihydroflavonol (MNXM730550; keggC:C21417), C15H12O3, charge 0, SMILES O=C1C2=CC=CC=C2O[C@H](C2=CC=CC=C2)[C@H]1O
- NADPH (MNXM738702; chebi:57783), C21H26N7O17P3, charge -4, SMILES NC(=O)C1=CN([C@@H]2O[C@H](COP(=O)([O-])OP(=O)([O-])OC[C@H]3O[C@@H](N4C=NC5=C4N=CN=C5N)[C@H](OP(=O)([O-])[O-])[C@@H]3O)[C@@H](O)[C@H]2O)C=CC1
- NADP(+) (MNXM5; chebi:58349), C21H25N7O17P3, charge -3, SMILES NC(=O)C1=CC=C[N+]([C@@H]2O[C@H](COP(=O)([O-])OP(=O)([O-])OC[C@H]3O[C@@H](N4C=NC5=C4N=CN=C5N)[C@H](OP(=O)([O-])[O-])[C@@H]3O)[C@@H](O)[C@H]2O)=C1
- (2R,3S,4S)-Leucoanthocyanidin (MNXM738693; keggC:C21418), C15H14O3, charge 0, SMILES O[C@@H]1[C@@H](C2=CC=CC=C2)OC2=CC=CC=C2[C@@H]1O
EC numbers: 1.1.1.219 (dihydroflavanol 4-reductase)

The same reaction in each source database:
- KEGG R11500 ((2R,3S,4S)-leucoanthocyanidin:NADP+ 4-oxidoreductase): (2R,3S,4S)-Leucoanthocyanidin + NADP+ <=> (2R,3R)-Dihydroflavonol + NADPH + H+
